Reaction: H+ + NADPH + O2 + Cortisol <-> Unknown + H2O + NADP+ (SABIO-RK)

Homo sapiens: cholesterol 24-hydroxylase (EC 1.14.14.25), CYP46A1 (Q9Y6A2). Source: Broad substrate specificity of human cytochrome P450 46A1 which initiates cholesterol degradation in the brain (PMID 14640697).
  Cortisol + O2 + H+ + NADPH => NADP+ + Unknown + H2O; tissue brain; rate law Michaelis-Menten; recombinant; pH 7.2, 37 °C; kcat 0.0006167 mol s^-1 mol^-1, concentration(unknown compound) 5e-07 M, concentration(Cortisol) 3e-05 M, concentration(NADPH) 0.001 M